A biosynthetic gene cluster
Organism: Arthrobotrys oligospora ATCC 24927 (NCBI taxon 756982)
Biosynthetic class: NRPS, Type I
Locus: JH119214.1, positions 1352459-1403343. Evidence linking the locus to the compound: Knock-out studies [doi:10.1007/s11274-023-03840-9]; Homology-based prediction [doi:10.1007/s11274-023-03840-9]
Annotation: completeness complete, quality high, entry pending.

Genes, in cluster order
- AOL_s00215g409 (EGX43673.1; 99 aa, + strand): hypothetical protein
- AOL_s00215g410 (EGX43674.1; 288 aa, + strand): hypothetical protein. predicted role: biosynthetic, additional
- AOL_s00215g411 (EGX43675.1; 943 aa, - strand): hypothetical protein
- AOL_s00215g412 (EGX43676.1; 414 aa, - strand): hypothetical protein
- AOL_s00215g413 (EGX43677.1; 423 aa, + strand): hypothetical protein
- AOL_s00215g414 (EGX43678.1; 485 aa, - strand): hypothetical protein. predicted role: biosynthetic; domains Orn_monoox, Pyr_redox_2
- AOL_s00215g415 (EGX43679.1; 3483 aa, + strand): non-ribosomal peptide synthetase. predicted role: biosynthetic; domain order AMP-binding - PP-binding - Condensation_DCL - AMP-binding - PP-binding - Condensation_DCL - PP-binding - Condensation_DCL - PP-binding - Condensation_DCL
- AOL_s00215g416 (EGX43680.1; 1128 aa, + strand): hypothetical protein
- AOL_s00215g417 (EGX43681.1; 416 aa, - strand): hypothetical protein
- AOL_s00215g418 (EGX43682.1; 392 aa, + strand): hypothetical protein
- AOL_s00215g419 (EGX43683.1; 152 aa, - strand): hypothetical protein

References: doi:10.1007/s11274-023-03840-9, doi:10.1021/acs.jafc.3c08354

This cluster makes Desferriferrichrome (MIBiG BGC0003130).

Compounds
- Desferriferrichrome: also called Desferrichrome, Deferrichrome, N-Desferrichrome; C27H45N9O12, 687.3187 Da; class Macrocyclic; SMILES CC(N(CCCC1NC(CNC(CNC(CNC(C(NC(C(NC1=O)CCCN(C(C)=O)O)=O)CCCN(C(C)=O)O)=O)=O)=O)=O)O)=O; bioactivity: siderophore, other; structure evidence: MS/MS [doi:10.1007/s11274-023-03840-9]; database ids pubchem:169636